Neo1 (MGI:MGI:1097159)
GO-CAM causal activity model. Organism: Mus musculus.

Annotated activities:
- Neo1 has cadherin binding [PMID 15520228]
- Neo1 acts causally upstream of or within negative regulation of protein secretion [PMID 20065295]
- Neo1 acts causally upstream of or within positive regulation of BMP signaling pathway [PMID 20065295]
- Neo1 acts causally upstream of or within intracellular iron ion homeostasis (occurs in liver) [PMID 20065295]
- Neo1 acts causally upstream of or within myoblast fusion [PMID 15520228]
- Neo1 acts causally upstream of or within multicellular organismal-level iron ion homeostasis [GO_REF:0000008]
- Neo1 acts causally upstream of or within regulation of axon regeneration [PMID 26651291]
- Neo1 acts causally upstream of or within negative regulation of axon regeneration [PMID 26651291]
- Neo1 acts causally upstream of or within regulation of DNA-templated transcription [PMID 15520228]
- Neo1 has protein binding; input Cdon [PMID 15520228]
- Neo1 has protein binding [PMID 26651291]
- Neo1 has signaling receptor activity; occurs in brain [PMID 26651291]
- Neo1 has signaling receptor activity [PMID 26651291]
- Neo1 has signaling receptor activity; occurs in neuron [PMID 26651291]
Other statements:
- Neo1 (located in cell surface) [PMID 26651291]
- Neo1 (located in intracellular vesicle (part of growth cone)) [PMID 26651291]
- Neo1 (located in membrane (part of neuron)) [PMID 26651291]